Ortholog: ferredoxin hydrogenase
KEGG ortholog K00532
EC: 1.12.7.2

Reactions catalysed:
2 Reduced ferredoxin + 2 H+ <=> Hydrogen + 2 Oxidized ferredoxin (R00019)

Functional classification:
KEGG Orthology (KO) > Not Included in Pathway or Brite > Unclassified: metabolism > Enzymes with EC numbers
Enzymes > 1. Oxidoreductases > 1.12  Acting on hydrogen as donor > 1.12.7  With an iron-sulfur protein as acceptor > 1.12.7.2  ferredoxin hydrogenase

Cross-references:
GO: 0008901

References:
Peters JW et al. X-ray crystal structure of the Fe-only hydrogenase (CpI) from Clostridium pasteurianum to 1.8 angstrom resolution. Science 282:1853-8 (1998) PMID:9836629
